MNXR201174: reaction in the MetaNetX namespace

Reaction: diphosphate + salicylaldehyde + NADP(+) + AMP = H(+) + ATP + salicylate + NADPH
Mass and charge balanced.
Compounds:
- diphosphate (MNXM11; chebi:33019), HO7P2, charge -3, SMILES [H]OP(=O)([O-])OP(=O)([O-])[O-]
- salicylaldehyde (MNXM1593; chebi:16008), C7H6O2, charge 0, SMILES O=CC1=CC=CC=C1O
- NADP(+) (MNXM5; chebi:58349), C21H25N7O17P3, charge -3, SMILES NC(=O)C1=CC=C[N+]([C@@H]2O[C@H](COP(=O)([O-])OP(=O)([O-])OC[C@H]3O[C@@H](N4C=NC5=C4N=CN=C5N)[C@H](OP(=O)([O-])[O-])[C@@H]3O)[C@@H](O)[C@H]2O)=C1
- AMP (MNXM728294; chebi:456215), C10H12N5O7P, charge -2, SMILES NC1=NC=NC2=C1N=CN2[C@@H]1O[C@H](COP(=O)([O-])[O-])[C@@H](O)[C@H]1O
- H(+) (MNXM1; mnx:PROTON), H, charge 1, SMILES [H+]
- ATP (MNXM3; chebi:30616), C10H12N5O13P3, charge -4, SMILES NC1=NC=NC2=C1N=CN2[C@@H]1O[C@H](COP(=O)([O-])OP(=O)([O-])OP(=O)([O-])[O-])[C@@H](O)[C@H]1O
- salicylate (MNXM730078; chebi:30762), C7H5O3, charge -1, SMILES O=C([O-])C1=C(O)C=CC=C1
- NADPH (MNXM738702; chebi:57783), C21H26N7O17P3, charge -4, SMILES NC(=O)C1=CN([C@@H]2O[C@H](COP(=O)([O-])OP(=O)([O-])OC[C@H]3O[C@@H](N4C=NC5=C4N=CN=C5N)[C@H](OP(=O)([O-])[O-])[C@@H]3O)[C@@H](O)[C@H]2O)C=CC1

The same reaction in each source database:
- Rhea 68880: salicylate + NADPH + ATP + H(+) = salicylaldehyde + AMP + diphosphate + NADP(+)
